# fibroblast growth factor receptor 2
KEGG ortholog K05093
Symbol: FGFR2, CD332
EC: 2.7.10.1

Pathways
* EGFR tyrosine kinase inhibitor resistance (map01521)
* MAPK signaling pathway (map04010)
* Ras signaling pathway (map04014)
* Rap1 signaling pathway (map04015)
* Calcium signaling pathway (map04020)
* Endocytosis (map04144)
* PI3K-Akt signaling pathway (map04151)
* Signaling pathways regulating pluripotency of stem cells (map04550)
* Regulation of actin cytoskeleton (map04810)
* Pathways in cancer (map05200)
* Prostate cancer (map05215)
* Gastric cancer (map05226)
* Central carbon metabolism in cancer (map05230)

Diseases
* Gastric cancer (H00018)
* Syndromic craniosynostoses (H00458)
* Lacrimo-auriculo-dento-digital syndrome (H00642)
* Antley-Bixler syndrome (H01753)
* Crouzon syndrome (H01754)
* Apert syndrome (H01755)
* Pfeiffer syndrome (H01756)
* Jackson-Weiss syndrome (H01988)
* Beare-Stevenson syndrome (H01989)
* Saethre-Chotzen syndrome (H01991)
* Bent bone dysplasia syndrome (H02629)
* Scaphocephaly, maxillary retrusion, and impaired intellectual development (H02932)

Functional classification
* KEGG Orthology (KO) > Brite Hierarchies > Protein families: metabolism > Protein kinases
* KEGG Orthology (KO) > Brite Hierarchies > Protein families: signaling and cellular processes > CD molecules
* KEGG Orthology (KO) > Brite Hierarchies > Protein families: signaling and cellular processes > Glycosaminoglycan binding proteins
* Enzymes > 2. Transferases > 2.7  Transferring phosphorus-containing groups > 2.7.10  Protein-tyrosine kinases > 2.7.10.1  receptor protein-tyrosine kinase
* Protein kinases > Receptor tyrosine kinases (RTK) > FGFR family [OT]
* CD molecules > Proteins
* Glycosaminoglycan binding proteins > Heparan sulfate / Heparin > Growth factors/receptors

Genes in model organisms
* Homo sapiens (human): FGFR2
* Mus musculus (house mouse): Fgfr2
* Drosophila melanogaster (fruit fly): btl
* Rattus norvegicus (rat): Fgfr2
* Danio rerio (zebrafish): fgfr2

Cross-references
* GO: 0005007

References
* Dionne CA et al. Cloning and expression of two distinct high-affinity receptors cross-reacting with acidic and basic fibroblast growth factors. EMBO J 9:2685-92 (1990) PMID:1697263
